Nitroprusside
Mus musculus, Comparative Toxicogenomics Database, MeSH D009599

Nitroprusside results in increased expression of protein:
- Ddit3, Trib3 (PMID 30482226)
- Nos2, Ptgs2 (PMID 17067557)
- Fos (PMID 15059776)

Nitroprusside results in decreased activity of protein:
- Alad, Cat (PMID 29317251)
- Aco2 (PMID 12470706)
- Chat (PMID 16724269)

Nitroprusside results in increased activity of protein:
- Ikbkb, Nfkb1, Rela (PMID 17067557)
- Casp3 (PMID 25678843)

Nitroprusside results in decreased expression of protein:
- Hmox1, Nfe2l2, Nqo1 (PMID 29353218)

Nitroprusside results in increased expression of mRNA:
- Il4 (PMID 16533816)
- Mir1a-2 (PMID 25678843)
- Nos2 (PMID 25829766)

Nitroprusside results in increased cleavage of protein:
- Casp3 (PMID 30482226)
- Sptan1 (PMID 19226370)

Nitroprusside results in increased phosphorylation of protein:
- Chuk, Nfkbia (PMID 17067557)

Nitroprusside results in increased localization of protein:
- Nfkb1, Rela (PMID 18507870)

Nitroprusside results in decreased expression of mRNA:
- Nos2 (PMID 30524225)
- Retn (PMID 18369347)

Nitroprusside results in decreased secretion of protein alternative form:
- App (PMID 10691295)

Nitroprusside results in increased expression of protein alternative form:
- Cebpb (PMID 30482226)

Interactions in context:
- Aluminum promotes the reaction [Nitroprusside results in decreased activity of ACO2 protein] (PMID 12470706)
- AGT protein results in decreased susceptibility to Nitroprusside (PMID 18174886)
- Quinolones inhibits the reaction [Nitroprusside results in decreased activity of ALAD protein] (PMID 29317251)
- APP protein promotes the reaction [Nitroprusside results in decreased activity of CHAT protein] (PMID 16724269)
- [Nitroprusside results in increased abundance of Nitric Oxide] which affects the localization of BAX protein (PMID 22878015)
- SB 203580 inhibits the reaction [[Nitroprusside results in increased abundance of Nitric Oxide] which affects the localization of BAX protein] (PMID 22878015)
- BDKRB2 affects the susceptibility to Nitroprusside (PMID 10614985)
- 1,3-dihydroxy-4,4,5,5-tetramethyl-2-(4-carboxyphenyl)tetrahydroimidazole inhibits the reaction [Nitroprusside results in increased cleavage of CASP3 protein] (PMID 30482226)
- MIR1A-2 mRNA affects the reaction [Nitroprusside results in increased activity of CASP3 protein] (PMID 25678843)
- Nitroprusside promotes the reaction [Bortezomib results in increased cleavage of CASP3 protein] (PMID 30482226)
- Nitroprusside promotes the reaction [[Chloroquine co-treated with Bortezomib] results in increased cleavage of CASP3 protein] (PMID 30482226)
- Nitroprusside promotes the reaction [Chloroquine results in increased cleavage of CASP3 protein] (PMID 30482226)
- [Nitroprusside results in increased abundance of Nitric Oxide] which results in increased activity of CASP3 protein (PMID 22878015)
- SB 203580 inhibits the reaction [[Nitroprusside results in increased abundance of Nitric Oxide] which results in increased activity of CASP3 protein] (PMID 22878015)
- U 0126 inhibits the reaction [[Nitroprusside results in increased abundance of Nitric Oxide] which results in increased activity of CASP3 protein] (PMID 22878015)
- [Nitroprusside results in increased abundance of Nitric Oxide] which results in increased activity of CASP8 protein (PMID 22878015)
- [Nitroprusside results in increased abundance of Nitric Oxide] which results in increased activity of CASP9 protein (PMID 22878015)
- Quinolones inhibits the reaction [Nitroprusside results in decreased activity of CAT protein] (PMID 29317251)
- [Nitroprusside co-treated with TNF co-treated with IFNG] results in increased expression of CCL2 mRNA (PMID 15153526)
- 1,3-dihydroxy-4,4,5,5-tetramethyl-2-(4-carboxyphenyl)tetrahydroimidazole inhibits the reaction [Nitroprusside results in increased expression of CEBPB protein alternative form] (PMID 30482226)
- Bee Venoms inhibits the reaction [Nitroprusside results in increased activity of CHUK protein] (PMID 17067557)
- Dithiothreitol inhibits the reaction [Melitten inhibits the reaction [Nitroprusside results in increased activity of CHUK protein]] (PMID 17067557)
- Glutathione inhibits the reaction [Melitten inhibits the reaction [Nitroprusside results in increased activity of CHUK protein]] (PMID 17067557)
- Hydrogen Peroxide inhibits the reaction [Melitten inhibits the reaction [Nitroprusside results in increased activity of CHUK protein]] (PMID 17067557)
- Melitten inhibits the reaction [Nitroprusside results in increased activity of CHUK protein] (PMID 17067557)
- Melitten inhibits the reaction [Nitroprusside results in increased phosphorylation of and results in increased activity of CHUK protein] (PMID 17067557)
- Melitten inhibits the reaction [Nitroprusside results in increased phosphorylation of CHUK protein] (PMID 17067557)
- [Melitten inhibits the reaction [Nitroprusside results in increased phosphorylation of CHUK protein]] which results in decreased localization of NFKB1 protein (PMID 17067557)
- Nitroprusside results in increased phosphorylation of and results in increased activity of CHUK protein (PMID 17067557)
- 1,3-dihydroxy-4,4,5,5-tetramethyl-2-(4-carboxyphenyl)tetrahydroimidazole inhibits the reaction [Nitroprusside results in increased expression of DDIT3 protein] (PMID 30482226)
- Nitroprusside inhibits the reaction [Bortezomib results in increased expression of DDIT3 protein] (PMID 30482226)
- Nitroprusside inhibits the reaction [[Chloroquine co-treated with Bortezomib] results in increased expression of DDIT3 protein] (PMID 30482226)
- Nitroprusside inhibits the reaction [Chloroquine results in increased expression of DDIT3 protein] (PMID 30482226)
- ESR1 protein affects the susceptibility to [Lipopolysaccharides co-treated with Nitroprusside] (PMID 17158209)
- ESR1 protein affects the susceptibility to [Lipopolysaccharides co-treated with Phenylephrine co-treated with Nitroprusside] (PMID 17158209)
- GRK3 mutant form affects the susceptibility to Nitroprusside (PMID 10198406)
- Nitroprusside results in decreased phosphorylation of and results in increased activity of GSK3B protein (PMID 29353218)
- Nitroprusside inhibits the reaction [sulforaphane results in increased expression of HMOX1 protein] (PMID 29353218)
- [Nitroprusside co-treated with TNF co-treated with IFNG] results in increased expression of NFKBIA mRNA (PMID 15153526)
- [Nitroprusside co-treated with TNF co-treated with IFNG] results in increased expression of TLR2 mRNA (PMID 15153526)
- [Nitroprusside co-treated with TNF co-treated with IFNG] results in increased expression of TNF mRNA (PMID 15153526)
- Bee Venoms inhibits the reaction [Nitroprusside results in increased activity of IKBKB protein] (PMID 17067557)
- Dithiothreitol inhibits the reaction [Melitten inhibits the reaction [Nitroprusside results in increased activity of IKBKB protein]] (PMID 17067557)
- Glutathione inhibits the reaction [Melitten inhibits the reaction [Nitroprusside results in increased activity of IKBKB protein]] (PMID 17067557)
- Hydrogen Peroxide inhibits the reaction [Melitten inhibits the reaction [Nitroprusside results in increased activity of IKBKB protein]] (PMID 17067557)
- Melitten inhibits the reaction [Nitroprusside results in increased activity of IKBKB protein] (PMID 17067557)
- Cyclosporine inhibits the reaction [Nitroprusside results in increased expression of IL4 mRNA] (PMID 16533816)
- [MAOB protein co-treated with MAOA protein] affects the susceptibility to Nitroprusside (PMID 11834493)
- Nitroprusside inhibits the reaction [sulforaphane results in increased expression of NFE2L2 protein] (PMID 29353218)
- Bee Venoms inhibits the reaction [Nitroprusside results in increased localization of NFKB1 protein] (PMID 18507870)
- Melitten inhibits the reaction [Nitroprusside results in increased localization of NFKB1 protein] (PMID 18507870)
- [Melitten inhibits the reaction [Nitroprusside results in increased phosphorylation of NFKBIA protein]] which results in decreased localization of NFKB1 protein (PMID 17067557)
- pyrazolanthrone inhibits the reaction [Bee Venoms inhibits the reaction [Nitroprusside results in increased localization of NFKB1 protein]] (PMID 18507870)
- pyrazolanthrone inhibits the reaction [Melitten inhibits the reaction [Nitroprusside results in increased localization of NFKB1 protein]] (PMID 18507870)
- Dithiothreitol inhibits the reaction [Melitten inhibits the reaction [Nitroprusside results in increased phosphorylation of NFKBIA protein]] (PMID 17067557)
- Glutathione inhibits the reaction [Melitten inhibits the reaction [Nitroprusside results in increased phosphorylation of NFKBIA protein]] (PMID 17067557)
- Melitten inhibits the reaction [Nitroprusside results in increased phosphorylation of NFKBIA protein] (PMID 17067557)
- Bee Venoms inhibits the reaction [[Nitroprusside results in increased expression of NOS2 protein] which results in increased chemical synthesis of Nitric Oxide] (PMID 17067557)
- Melitten inhibits the reaction [[Nitroprusside results in increased expression of NOS2 protein] which results in increased chemical synthesis of Nitric Oxide] (PMID 17067557)
- Nitroprusside inhibits the reaction [[Lipopolysaccharides results in increased expression of NOS2 protein] which results in increased chemical synthesis of Nitric Oxide] (PMID 17067557)
- [Nitroprusside results in increased expression of NOS2 protein] which results in increased chemical synthesis of Nitric Oxide (PMID 17067557, 18507870)
- NOS2 protein affects the susceptibility to [Phenylephrine co-treated with Nitroprusside] (PMID 11498454)
- Plant Extracts inhibits the reaction [Nitroprusside results in increased expression of NOS2 mRNA] (PMID 25829766)
- Plant Extracts inhibits the reaction [Nitroprusside results in increased expression of NOS2 protein] (PMID 25829766)
- pyrazolanthrone inhibits the reaction [[Nitroprusside results in increased expression of NOS2 protein] which results in increased chemical synthesis of Nitric Oxide] (PMID 18507870)
- Nitroprusside inhibits the reaction [sulforaphane results in increased expression of NQO1 protein] (PMID 29353218)
- Bee Venoms inhibits the reaction [[Nitroprusside results in increased expression of PTGS2 protein] which results in increased chemical synthesis of Dinoprostone] (PMID 17067557)
- Melitten inhibits the reaction [[Nitroprusside results in increased expression of PTGS2 protein] which results in increased chemical synthesis of Dinoprostone] (PMID 17067557)
- Nitroprusside inhibits the reaction [Carbon Tetrachloride results in increased expression of PTGS2 mRNA] (PMID 16874658)
- [Nitroprusside results in increased expression of PTGS2 protein] which results in increased chemical synthesis of Dinoprostone (PMID 17067557, 18507870)
- pyrazolanthrone inhibits the reaction [[Nitroprusside results in increased expression of PTGS2 protein] which results in increased chemical synthesis of Dinoprostone] (PMID 18507870)
- Bee Venoms inhibits the reaction [Nitroprusside results in increased localization of RELA protein] (PMID 18507870)
- Melitten inhibits the reaction [Nitroprusside results in increased localization of RELA protein] (PMID 18507870)
- pyrazolanthrone inhibits the reaction [Bee Venoms inhibits the reaction [Nitroprusside results in increased localization of RELA protein]] (PMID 18507870)
- pyrazolanthrone inhibits the reaction [Melitten inhibits the reaction [Nitroprusside results in increased localization of RELA protein]] (PMID 18507870)
- Rosiglitazone inhibits the reaction [Nitroprusside results in increased cleavage of SPTAN1 protein] (PMID 19226370)
- 1,3-dihydroxy-4,4,5,5-tetramethyl-2-(4-carboxyphenyl)tetrahydroimidazole inhibits the reaction [Nitroprusside results in increased expression of TRIB3 protein] (PMID 30482226)
- Nitroprusside promotes the reaction [Bortezomib results in increased expression of TRIB3 protein] (PMID 30482226)
- Nitroprusside promotes the reaction [[Chloroquine co-treated with Bortezomib] results in increased expression of TRIB3 protein] (PMID 30482226)
- Nitroprusside promotes the reaction [Chloroquine results in increased expression of TRIB3 protein] (PMID 30482226)

Effects on cell and tissue processes:
- MIR1A-2 mRNA affects the reaction [Nitroprusside results in increased apoptotic process], in Skull, Cell Line (PMID 25678843)
- Nitroprusside promotes the reaction [Cyclosporine results in increased apoptotic process], in Endothelial Cells, Cell Line (PMID 10760090)
- [Nitroprusside results in increased abundance of Ceramides] which results in increased apoptotic process, in Osteoblasts, Cell Line (PMID 15748701)
- Nitroprusside results in increased apoptotic process, in Osteoblasts, Cell Line (PMID 15748701)
- Nitroprusside results in increased apoptotic process, in Mesangial Cells (PMID 14871405)
- Nitroprusside results in increased apoptotic process, in Skull, Cell Line (PMID 25678843)
- Raloxifene Hydrochloride inhibits the reaction [Nitroprusside results in increased apoptotic process], in Osteoblasts, Cell Line (PMID 15748701)
- Tamoxifen inhibits the reaction [Nitroprusside results in increased apoptotic process], in Osteoblasts, Cell Line (PMID 15748701)
- MIR1A-2 mRNA affects the reaction [Nitroprusside results in increased cellular response to DNA damage stimulus], in Skull, Cell Line (PMID 25678843)
- Nitroprusside results in increased cellular response to DNA damage stimulus, in Skull, Cell Line (PMID 25678843)
- Nitroprusside results in decreased glutathione transferase activity, in Brain (PMID 29317251)
- Quinolones inhibits the reaction [Nitroprusside results in decreased glutathione transferase activity], in Brain (PMID 29317251)
- 1-aminobenzotriazole inhibits the reaction [Nitroprusside results in decreased inorganic cation transmembrane transport], in Kidney, Epithelial Cells, Cell Line (PMID 12582005)
- 1-aminobenzotriazole inhibits the reaction [[Nitroprusside results in decreased inorganic cation transmembrane transport] which results in decreased uptake of Rubidium], in Kidney, Epithelial Cells, Cell Line (PMID 12582005)
- Nitric Oxide deficiency inhibits the reaction [Nitroprusside results in decreased inorganic cation transmembrane transport], in Kidney, Epithelial Cells, Cell Line (PMID 12582005)
- Nitric Oxide deficiency inhibits the reaction [[Nitroprusside results in decreased inorganic cation transmembrane transport] which results in decreased uptake of Rubidium], in Kidney, Epithelial Cells, Cell Line (PMID 12582005)
- Nitroprusside results in decreased inorganic cation transmembrane transport, in Kidney, Epithelial Cells, Cell Line (PMID 12582005)
- [Nitroprusside results in decreased inorganic cation transmembrane transport] which results in decreased uptake of Rubidium, in Kidney, Epithelial Cells, Cell Line (PMID 12582005)
- bis(phenylimidazoselenazolyl) diselenide inhibits the reaction [Nitroprusside results in increased lipid catabolic process], in Brain (PMID 25818048)
- Nitroprusside results in increased lipid catabolic process, in Brain (PMID 25818048, 29317251)
- Quinolones inhibits the reaction [Nitroprusside results in increased lipid catabolic process], in Brain (PMID 29317251)
- Nitroprusside inhibits the reaction [sulforaphane results in increased negative regulation of protein localization to nucleus], in Myocytes, Cardiac, Cells, Cultured (PMID 29353218)
- Nitroprusside inhibits the reaction [[sulforaphane results in increased negative regulation of protein localization to nucleus] which affects the localization of FYN protein], in Myocytes, Cardiac, Cells, Cultured (PMID 29353218)
- Nitroprusside results in increased negative regulation of vasoconstriction, in Aorta (PMID 27678262)
- Nitroprusside results in increased nitric oxide biosynthetic process, in Skull, Cell Line (PMID 25678843)
- Nitroprusside results in increased positive regulation of nitric oxide biosynthetic process, in RAW 264.7 Cells (PMID 25829766)
- Plant Extracts inhibits the reaction [Nitroprusside results in increased positive regulation of nitric oxide biosynthetic process], in RAW 264.7 Cells (PMID 25829766)
- Nitroprusside results in increased positive regulation of protein localization to nucleus, in Myocytes, Cardiac, Cells, Cultured (PMID 29353218)
- [Nitroprusside results in increased positive regulation of protein localization to nucleus] which affects the localization of FYN protein, in Myocytes, Cardiac, Cells, Cultured (PMID 29353218)
- 4-(4-(3-adamantan-1-ylureido)cyclohexyloxy)benzoic acid inhibits the reaction [Dietary Fats inhibits the reaction [Nitroprusside inhibits the reaction [Serotonin results in increased positive regulation of vasoconstriction]]], in Coronary Vessels (PMID 25724490)
- Dietary Fats inhibits the reaction [Nitroprusside inhibits the reaction [Serotonin results in increased positive regulation of vasoconstriction]], in Coronary Vessels (PMID 25724490)
- Nitroprusside inhibits the reaction [Phenylephrine results in increased positive regulation of vasoconstriction], in Aorta, Thoracic (PMID 27107694, 32634517)
- Nitroprusside inhibits the reaction [Phenylephrine results in increased positive regulation of vasoconstriction], in Uterine Artery (PMID 22421449)
- Nitroprusside inhibits the reaction [[Potassium Chloride co-treated with Norepinephrine] results in increased positive regulation of vasoconstriction], in Aorta (PMID 31158416)
- Nitroprusside inhibits the reaction [Serotonin results in increased positive regulation of vasoconstriction], in Coronary Vessels (PMID 25724490)
- bis(phenylimidazoselenazolyl) diselenide inhibits the reaction [Nitroprusside results in increased protein modification process], in Brain (PMID 25818048)
- Nitroprusside results in increased protein modification process, in Brain (PMID 25818048)
- Nitroprusside results in increased protein oxidation, in Brain (PMID 29317251)
- Quinolones inhibits the reaction [Nitroprusside results in increased protein oxidation], in Brain (PMID 29317251)
- Nitroprusside results in increased reactive oxygen species biosynthetic process, in Skull, Cell Line (PMID 25678843)
- Nitroprusside inhibits the reaction [Dietary Fats affects regulation of action potential firing pattern], in Colon, Myocytes, Smooth Muscle (PMID 27288421)
- Nitroprusside inhibits the reaction [KCNMB1 protein affects regulation of action potential firing pattern], in Colon, Myocytes, Smooth Muscle (PMID 27288421)
- Nitroprusside results in increased relaxation of vascular associated smooth muscle, in Aorta (PMID 25201890)
- [[2-butenal co-treated with NG-Nitroarginine Methyl Ester] results in increased response to chemical] which results in increased susceptibility to Nitroprusside, in Aorta, Thoracic (PMID 32634517)
- Nitroprusside inhibits the reaction [Acetylcholine inhibits the reaction [Phenylephrine results in increased vasoconstriction]], in Aorta, Endothelial Cells (PMID 29059224)
- Nitroprusside inhibits the reaction [Phenylephrine results in increased vasoconstriction], in Aorta, Thoracic (PMID 34327871)
- GJA1 protein affects the reaction [Nicotine inhibits the reaction [Nitroprusside results in increased vasodilation]], in Lung, Arteries (PMID 36720419)
- Nicotine inhibits the reaction [Nitroprusside results in increased vasodilation], in Lung, Arteries (PMID 36720419)
- Nitroprusside results in increased vasodilation, in Mesenteric Arteries (PMID 16148609, 22753205)
- Nitroprusside results in increased vasodilation, in Lung, Arteries (PMID 36720419)
- Nitroprusside results in increased vasodilation, in Aorta (PMID 24330719, 25425331, 26422756)
